Pathway figure: Biosynthetic pathway of isocoumarins produced by Streptomyces sp
Paper: Metabolomics-guided analysis of isocoumarin production by Streptomyces species MBT76 and biotransformation of flavonoids and phenylpropanoids. Changsheng Wu, et al. Metabolomics. 2016;12:90. PMC4819732, F3
Automatic matches of the figure's words to Homo sapiens gene names (unchecked): C5, NDUFAB1, KL

Caption: Biosynthetic pathway of isocoumarins produced by Streptomyces sp. MBT76. a Organization of the type I iterative PKS gene cluster (icm) in Streptomyces sp. MBT76 (Table S1). b Proposed biosynthetic route to highly methoxylated isocoumarins 7–9. The modular non-reducing PKS gene icmM was iteratively used to assemble the basic backbone 6,8-dihydroxy-3-methyl-isocoumarin (1), which was further furnished into a range of methoxylated isocoumarins by the oxidoreductase icmF and the methyltransferase icmI in the post-PKS stage
